Organism: Aspergillus niger

Sub-pathway: acetate from ethanol
Step 2 of 2: Aldehyde dehydrogenase, gene aldA, UniProt P41751, EC 1.2.1.3
  an aldehyde + NAD(+) + H2O = a carboxylate + NADH + 2 H(+) [RHEA:16185]

Pathway: ethanol degradation (alcohol metabolism) in Aspergillus niger.
